ModelSEED biochemistry: compounds

10-hydroxydecanoyl-CoA (cpd32400): formula C31H50N7O18P3S, charge -4, mass 933.753; SMILES CC(C)(COP(=O)([O-])OP(=O)([O-])OC[C@H]1O[C@@H](n2cnc3c(N)ncnc32)[C@H](O)[C@@H]1OP(=O)([O-])[O-])[C@@H](O)C(=O)NCCC(=O)NCCSC(=O)CCCCCCCCCO; InChIKey UHIMVRQSLLJWIA-HSJNEKGZSA-J; synonyms omega-hydroxydecanoyl-CoA; MetaCyc CPD-17618
3-acetyl-NADH (cpd32401): formula C23H29N7O15P2, charge -2; SMILES CC(=O)[C@@]1(O)[C@@H](COP(=O)([O-])OP(=O)([O-])OC[C@H]2O[C@@H](N3C=CCC(C(N)=O)=C3)[C@H](O)[C@@H]2O)O[C@@H](n2cnc3c(N)ncnc32)[C@@H]1O; InChIKey LIYBTEOJPMOUCZ-SENCXQCDSA-L; MetaCyc CPD0-2573
alpha-NAD+ (cpd32402): formula C21H26N7O14P2, charge -1, mass 662.422; SMILES NC(=O)c1ccc[n+]([C@H]2O[C@H](COP(=O)([O-])OP(=O)([O-])OC[C@H]3O[C@@H](n4cnc5c(N)ncnc54)[C@H](O)[C@@H]3O)[C@@H](O)[C@H]2O)c1; InChIKey BAWFJGJZGIEFAR-OPDHFMQKSA-M; synonyms alpha-NAD(+); MetaCyc CPD-16008; ChEBI 77017; reaction: H2O + alpha-NAD+ => H+ + Nicotinamide + ADPribose (rxn56600)
ambiguine G nitrile (cpd32405): formula C26H28N2, charge 0, mass 368.521; SMILES C=C[C@@]1(C)CC[C@H]2C3=C1C=C(C#N)C(C)(C)c1[nH]c4cccc(c4c13)C2(C)C; InChIKey WBJRBYKJNBYZBT-QLXKLKPCSA-N; MetaCyc CPD-20789
5-hydroxy-9-methoxycamptothecin (cpd32406): formula C21H18N2O6, charge 0, mass 394.383; SMILES CC[C@@]1(O)C(=O)OCc2c1cc1n(c2=O)C(O)c2cc3c(OC)cccc3nc2-1; InChIKey PYOJODNTFHIGRT-ZYZRXSCRSA-N; MetaCyc CPD-21276
L-leucyl-L-aspartate (cpd32407): formula C10H17N2O5, charge -1, mass 245.255; SMILES CC(C)C[C@H]([NH3+])C(=O)N[C@@H](CC(=O)[O-])C(=O)[O-]; InChIKey DVCSNHXRZUVYAM-BQBZGAKWSA-M; synonyms Leu-Asp; MetaCyc CPD-20382
4-chloro-3-methylcatechol (cpd32408): formula C7H7ClO2, charge 0, mass 158.584; SMILES Cc1c(Cl)ccc(O)c1O; InChIKey IRYAHOGVOVVMOG-UHFFFAOYSA-N; synonyms 4-chloro-1,2-dihydroxy-3-methylbenzene; 4-chloro-3-methyl-1,2-benzenediol; 4-chloro-3-methylbenzene-1,2-diol; 4-chloro-3-methylpyrocatechol; MetaCyc CPD-18116; ChEBI 142282; reaction: NADH + O2 + H+ + 2-chloro-6-nitrotoluene => NAD + Nitrite + 4-chloro-3-methylcatechol (rxn44872)
(Z)-4-methylnon-3-enoate (cpd32411): formula C10H17O2, charge -1, mass 169.243; SMILES CCCCC/C(C)=C\CC(=O)[O-]; InChIKey QQZVHSKDJXHMBX-CLFYSBASSA-M; synonyms (3Z)-4-methylnon-3-enoate; MetaCyc CPD-21096
4-methyl-4-sulfanylpentan-2-ol-[CysGly] conjugate (cpd32412): formula C11H22N2O4S, charge 0, mass 278.366; SMILES CC(O)CC(C)(C)SC[C@H]([NH3+])C(=O)NCC(=O)[O-]; InChIKey CSMMXTQTGGNYRG-MQWKRIRWSA-N; synonyms S-(4-hydroxy-2-methylpentan-2-yl)-L-cysteinylglycine; MetaCyc CPD-21130; reaction: H2O + 4-methyl-4-sulfanylpentan-2-ol-[CysGly] conjugate <=> Glycine + 4-methyl-4-sulfanylpentan-2-ol-[Cys] conjugate (rxn42822)
pneumocandin Ao (cpd32413): formula C51H82N8O17, charge 0, mass 1079.252; SMILES CC[C@H](C)C[C@H](C)CCCCCCCCC(=O)N[C@H]1C[C@@H](O)[C@@H](O)NC(=O)[C@@H]2[C@@H](O)[C@@H](C)CN2C(=O)[C@H]([C@H](O)CC(N)=O)NC(=O)[C@H]([C@H](O)[C@@H](O)c2ccc(O)cc2)NC(=O)[C@@H]2C[C@@H](O)CN2C(=O)[C@H]([C@@H](C)O)NC1=O; InChIKey DFQUSLQYURJBIT-KGPSKUFKSA-N; MetaCyc CPD-17738
C40 PPM (cpd32415): formula C46H84O9P, charge -1, mass 812.138; SMILES C/C(=C/COP(=O)([O-])O[C@@H]1O[C@H](CO)[C@@H](O)[C@H](O)[C@@H]1O)CC/C=C(\C)CC/C=C(\C)CC/C=C(\C)CCCC(C)CCCC(C)CCCC(C)CCCC(C)C; InChIKey UXLGLNOCNZOWAN-ZSVNYSRVSA-M; synonyms octaprenylphospho-beta-D-mannose; MetaCyc CPD-19967
desmosine (cpd32417): formula C24H40N5O8, charge 1, mass 526.609; SMILES [NH3+][C@@H](CCCC[n+]1cc(CC[C@H]([NH3+])C(=O)[O-])c(CCC[C@H]([NH3+])C(=O)[O-])c(CC[C@H]([NH3+])C(=O)[O-])c1)C(=O)[O-]; InChIKey VEVRNHHLCPGNDU-MUGJNUQGSA-O; MetaCyc CPD-20415
delta-N-(phosphonacetyl)-L-ornithine (cpd32418): formula C7H16N3O6P, charge 0, mass 268.186; SMILES [NH3+]CC(C[C@H]([NH3+])C(=O)[O-])NC(=O)CP(=O)([O-])O; InChIKey AZQDWDSZJWLIQL-AKGZTFGVSA-N; MetaCyc CPD-19529
nocamycin E (cpd32423): formula C25H29NO9, charge -2, mass 488.513; SMILES CC(/C=C/C([O-])=C1\C(=O)CNC1=O)=C\[C@@H](C)[C@H]1OC23OC(C(=O)C[C@]2(C)O[C@H](C)C3C(=O)[O-])[C@@H]1C; InChIKey YDAVVQGHGNWHJN-VKHKOGBQSA-L; MetaCyc CPD-20546; reaction: S-Adenosyl-L-methionine + nocamycin E <=> S-Adenosyl-homocysteine + BU-2313B (rxn42037)
8-hydroxy-dADP (cpd32425): formula C10H14N4O11P2, charge -2, mass 428.188; SMILES O=c1[nH]c2c(n1[C@H]1C[C@H](O)[C@@H](COP(=O)([O-])OP(=O)([O-])O)O1)N=CNC2O; InChIKey RGCWQFWZZIIGSL-VCXZVJRYSA-L; MetaCyc CPD-15019
Ti2+ (cpd32426): formula Ti, charge 2, mass 47.867; SMILES [Ti+2]; InChIKey MJOXZELXZLIYPI-UHFFFAOYSA-N; MetaCyc CPD-19582
b-HEP-1:5 (cpd32429): synonyms 0:d; beta-deoxyheptose; dHep; MetaCyc B-HEP-1:5, B-HEP-1:5_0:D
tetrahydrolipastatin (cpd32431): formula C29H53NO5, charge 0, mass 495.741; SMILES CCCCCCCCCCC[C@@H](C[C@@H]1OC(=O)[C@H]1CCCCCC)OC(=O)[C@H](CC(C)C)NC=O; InChIKey AHLBNYSZXLDEJQ-FWEHEUNISA-N; synonyms tetrahydrolipstatin; MetaCyc CPD-19866
ImmA-TP (cpd32432): formula C10H14N6O12P3, charge -3; SMILES Nc1ncnc2c1ncn2[C@@H]1[NH2+][C@H](COP(=O)([O-])OP(=O)([O-])OP(=O)([O-])[O-])[C@@H](O)[C@H]1O; InChIKey DIUUZEDGTJKBMQ-CRKDRTNXSA-K; synonyms immucillin-A 5'-triphosphate; immucillin-A triphosphate; MetaCyc CPD0-2585
25-azacycloartenol (cpd32434): formula C29H52N, charge 1, mass 413.729; SMILES C[C@H](CCC[NH+](C)C)[C@H]1CC[C@@]2(C)[C@@H]3CC[C@H]4C(C)(C)CCC[C@@]45C[C@@]35CC[C@]12C; InChIKey XTIVLZHYUMCAGL-KEZXGBEYSA-O; MetaCyc CPD-19590
Sch37137 (cpd32437): formula C10H16N4O6, charge 0, mass 288.26; SMILES C[C@H]([NH3+])C(=O)N[C@@H](CNC(=O)C1OC1C(N)=O)C(=O)[O-]; InChIKey QZCAFCAHKABCMV-LRUBVUKESA-N; MetaCyc CPD-18310
(5Z,11Z,14Z,17Z)-icosa-5,11,14,17-tetraenoate (cpd32439): formula C20H31O2, charge -1, mass 303.464; SMILES CC/C=C\C/C=C\C/C=C\CCCC/C=C\CCCC(=O)[O-]; InChIKey JDKIKEYFSJUYJZ-OUJQXAOTSA-M; synonyms juniperonate; MetaCyc CPD-17477
cyclo(Gly-Pro) (cpd32441): formula C7H10N2O2, charge 0, mass 154.168; SMILES O=C1NCC(=O)N2CCC[C@@H]12; InChIKey OWOHLURDBZHNGG-YFKPBYRVSA-N; synonyms cyclo(glycyl-L-prolyl); MetaCyc CPD-20368
(2S)-2-aminohex-4-ynoate (cpd32442): formula C6H9NO2, charge 0, mass 127.143; SMILES CC#CC[C@H]([NH3+])C(=O)[O-]; InChIKey VDWGCMRALYSYJV-YFKPBYRVSA-N; synonyms L-2-amino-4-hexynoate; L-2-amino-4-hexynoic acid; MetaCyc CPD-19573
(+)-secoisolariciresinol diglucoside (cpd32443): formula C32H46O16, charge 0, mass 686.706; SMILES COc1cc(C[C@H](CO[C@H]2O[C@@H](CO)[C@H](O)[C@@H](O)[C@@H]2O)[C@@H](CO[C@H]2O[C@@H](CO)[C@H](O)[C@@H](O)[C@@H]2O)Cc2ccc(O)c(OC)c2)ccc1O; InChIKey SBVBJPHMDABKJV-HEGAIRQKSA-N; MetaCyc CPD-16684; reaction: UDP-glucose + (+)-secoisolariciresinol monoglucoside <=> UDP + H+ + (+)-secoisolariciresinol diglucoside (rxn42394)
dechlorogriseofulvin (cpd32446): formula C17H18O6, charge 0, mass 318.326; SMILES COC1=CC(=O)C[C@@H](C)[C@]12Oc1cc(OC)cc(OC)c1C2=O; InChIKey QPCYNIYZPDJCMB-XLFHBGCDSA-N; MetaCyc CPD-17801; reaction: NADPH + H+ + dechloro-dehydrogriseofulvin <=> NADP + dechlorogriseofulvin (rxn47489)
3-pyridazinecarboxylic acid, hexahydro- (cpd32448): formula C5H9N2O2, charge -1, mass 129.138; SMILES O=C([O-])C1CCCNN1; InChIKey BZIBRGSBQKLEDC-UHFFFAOYSA-M; synonyms 1,2-diazinane-3-carboxylate; diazinane-3-carboxylate; diazinane-3-carboxylic acid; hexahydro-3-pyridazinecarboxylic acid; hexahydropyridazine-3-carboxylate; hexahydropyridazine-3-carboxylic acid; piperazate; piperazic acid; MetaCyc CPD-14811
castasterone 22-O-sulfate (cpd32450): formula C28H47O8S, charge -1, mass 543.734; SMILES CC(C)[C@H](C)[C@@H](O)[C@H](OS(=O)(=O)[O-])[C@@H](C)[C@H]1CC[C@H]2[C@@H]3CC(=O)[C@H]4C[C@H](O)[C@H](O)C[C@]4(C)[C@H]3CC[C@]12C; InChIKey JMSXZQCXTAJBSO-YLNAYWRASA-M; MetaCyc CPD-19795; reaction: 3-phosphoadenylylsulfate + Castasterone <=> Adenosine 3-5-bisphosphate + H+ + castasterone 22-O-sulfate (rxn43268)
domiphen (cpd32451): formula C22H40NO, charge 1, mass 334.564; SMILES CCCCCCCCCCCC[N+](C)(C)CCOc1ccccc1; InChIKey YXUPZGKORWTXID-UHFFFAOYSA-N; MetaCyc CPD-20889
3,3,4,5-tetramethyl-7-[(2S,3S,4R)-2,3,4-trihydroxy-5-(phosphonatooxy)pentyl]-2,3-dihydro-1H,7H-naphtho[1,8-fg]pteridine-9,11(8H,10H)-dione (cpd32452): formula C22H29N4O9P, charge -2, mass 524.466; SMILES Cc1cc2c3c(c1C)C(C)(C)CCN3c1c([nH]c(=O)[nH]c1=O)N2C[C@H](O)[C@H](O)[C@H](O)COP(=O)([O-])[O-]; InChIKey GLNFBGKHGHVPRL-IYOUNJFTSA-L; synonyms prenylated FMNH2; prenylated flavin mononucleotide; prenylated reduced flavin mononucleotide; MetaCyc CPD-18260; reaction: FMNH2 + DMAP <=> Phosphate + 3,3,4,5-tetramethyl-7-[(2S,3S,4R)-2,3,4-trihydroxy-5-(phosphonatooxy)pentyl]-2,3-dihydro-1H,7H-naphtho[1,8-fg]pteridine-9,11(8H,10H)-dione (rxn46694)
(2Z)-3,7-dimethyl-2,6-octadienoate (cpd32453): formula C10H15O2, charge -1, mass 167.227; SMILES CC(C)=CCC/C(C)=C\C(=O)[O-]; InChIKey ZHYZQXUYZJNEHD-CLFYSBASSA-M; MetaCyc CPD-19249
chlorophyll f (cpd32454): formula C55H70MgN4O6, charge 0, mass 906.478; SMILES C=CC1:C(C=O):C2:C:C3:[N]4->[Mg]56[N]:2:C:1:C:C1:C(C):C(CC):C(:C:C2:C(C):C7:C(:C(:C:4[C@@H](CCC(=O)OC/C=C(\C)CCC[C@H](C)CCC[C@H](C)CCCC(C)C)[C@@H]3C)C(C(=O)OC)C7=O):[N]:25):[N]:1~6; MetaCyc CPD-18897
4-O-beta-D-glucopyranosyl-D-glucitol (cpd32455): formula C12H24O11, charge 0, mass 344.315; SMILES OC[C@@H](O)[C@@H](O[C@@H]1O[C@H](CO)[C@@H](O)[C@H](O)[C@H]1O)[C@H](O)[C@@H](O)CO; InChIKey VQHSOMBJVWLPSR-WELRSGGNSA-N; synonyms beta-D-glucopyranosyl-(1->4)-D-glucitol; MetaCyc CPD-16555
8-methylmenaquinone-8 (cpd32456): formula C52H74O2, charge 0, mass 731.155; SMILES CC(C)=CCC/C(C)=C/CC/C(C)=C/CC/C(C)=C/CC/C(C)=C/CC/C(C)=C/CC/C(C)=C/CC/C(C)=C/CC1=C(C)C(=O)c2c(C)cccc2C1=O; InChIKey MVBVGCVNFXSHFK-WQWYCSGDSA-N; synonyms 8-MMK8; MMK-8; thermoplasmaquinone-8; MetaCyc CPD-19844; reaction: 2 S-Adenosyl-L-methionine + Menaquinone 8 + Reduced-flavodoxins <=> S-Adenosyl-homocysteine + L-Methionine + 5'-Deoxyadenosine + Oxidized-flavodoxins + 8-methylmenaquinone-8 (rxn46481)
alpha-D-allofuranose (cpd32457): formula C6H12O6, charge 0, mass 180.157; SMILES OC[C@@H](O)[C@H]1O[C@H](O)[C@H](O)[C@@H]1O; InChIKey AVVWPBAENSWJCB-RXRWUWDJSA-N; MetaCyc CPD-16933
5'-deoxyadenosin-5'-yl radical (cpd32458): formula C10H12N5O3, charge 0, mass 250.236; SMILES [CH2][C@H]1O[C@@H](n2cnc3c(N)ncnc32)[C@H](O)[C@@H]1O; InChIKey FMJPFPZKXLRBOJ-KQYNXXCUSA-N; synonyms 5'-deoxyadenosyl radical; MetaCyc CPD-15400
dTDP-5-methyl-alpha-L-rhamnose (cpd32460): formula C17H26N2O15P2, charge -2, mass 560.344; SMILES Cc1cn([C@H]2C[C@H](O)[C@@H](COP(=O)([O-])OP(=O)([O-])O[C@@H]3OC(C)(C)[C@H](O)[C@@H](O)[C@H]3O)O2)c(=O)[nH]c1=O; InChIKey DVDRTBMEUQUIJJ-PQDOKGBGSA-L; synonyms dTDP-alpha-L-noviose; MetaCyc CPD-15418
2,4-dinitrobenzenesulfonyl chloride (cpd32463): formula C6H3ClN2O6S, charge 0, mass 266.612; SMILES O=[N+]([O-])c1ccc(S(=O)(=O)Cl)c([N+](=O)[O-])c1; InChIKey SSFSNKZUKDBPIT-UHFFFAOYSA-N; synonyms Benzenesulfonyl chloride; MetaCyc CPD-14842
3-(2-hydroxyphenyl)-1-phenylpentane-1,4-dione (cpd32464): formula C17H16O3, charge 0, mass 268.312; SMILES CC(=O)[C@H](CC(=O)c1ccccc1)c1ccccc1O; InChIKey XTLJOPFPTXUVKS-HNNXBMFYSA-N; MetaCyc CPD-17003; reaction: Pyruvate + H+ + (E)-3-(2-hydroxyphenyl)-1-phenylprop-2-en-1-one => CO2 + 3-(2-hydroxyphenyl)-1-phenylpentane-1,4-dione (rxn42825)
sucrose 2-isovaleroyl-3-isodecanoyl-4-isobutanoate (cpd32465): formula C31H54O14, charge 0, mass 650.759; SMILES CCC(C)C(=O)O[C@H]1[C@@H](O[C@]2(CO)O[C@H](CO)[C@@H](O)[C@@H]2O)O[C@H](CO)[C@@H](OC(=O)C(C)C)[C@@H]1OC(=O)CCCCCCC(C)C; InChIKey WWMDOPWHTJPJMW-KSMFYLDCSA-N; synonyms 2-isovaleroyl-3-isodecanoyl-4-isobutanoyl-sucrose; sucrose 2-isovaleroyl-3-isodecanoyl-4-isobutanoic acid; MetaCyc CPD-19612
N-acetyl-L-valine (cpd32466): formula C7H12NO3, charge -1, mass 158.177; SMILES CC(=O)N[C@H](C(=O)[O-])C(C)C; InChIKey IHYJTAOFMMMOPX-LURJTMIESA-M; MetaCyc CPD-20338
UDP group (cpd32467): formula C9H12N2O12P2, mass 402.148; MetaCyc UDP-GROUP